Pathway: AMP biosynthesis via salvage pathway
Organism: Pseudomonas putida (strain GB-1)

Class: Purine metabolism

Sub-pathway: AMP from ADP
Step 1 of 1: Adenylate kinase, gene adk (PputGB1_1111), UniProt B0KS64, EC 2.7.4.3
  AMP + ATP = 2 ADP [RHEA:12973]
  Location: Cytoplasm
  Evidence for the pathway: by sequence model

Sub-pathway: AMP from adenine
Step 1 of 1: Adenine phosphoribosyltransferase, gene apt (PputGB1_3831), UniProt B0KPW6, EC 2.4.2.7
  AMP + diphosphate = 5-phospho-alpha-D-ribose 1-diphosphate + adenine [RHEA:16609]
  Location: Cytoplasm
  Function: Catalyzes a salvage reaction resulting in the formation of AMP, that is energically less costly than de novo synthesis.
  Evidence for the pathway: by sequence model
